Geranyl acetate (cpd06751) in ModelSEED biochemistry

formula C12H20O2, charge 0, mass 196.0; SMILES CC(=O)OC/C=C(\C)CCC=C(C)C; InChIKey HIGQPQRQIQDZMP-DHZHZOJOSA-N

Synonyms: (2E)-3,7-dimethylocta-2,6-dien-1-yl acetate; (2E)-geranyl acetate; geraniol acetate; geranyl acetate, cis-; neryl acetate; trans-3,7-dimethyl-2,6-octadien-1-yl acetate

KEGG C09861; MetaCyc CPD-9758; ChEBI 5331

Formed in:
- Acetyl-CoA + Geraniol <=> CoA + Geranyl acetate (rxn25433)
Consumed in:
- H2O + Geranyl acetate => Acetate + H+ + Geraniol (rxn25434)